# Ldlrap1, low density lipoprotein receptor adaptor protein 1 (Mus musculus)

Lipid-related gene in the LIPID MAPS Proteome Database (LMP005609). Gene ID 100017. UniProt Q8C142.

Synonyms: AA691260; ARH2; Arh; Arh1; FHCB1; FHCB2
Map Location: 4 D3 4
Disruption Phenotype: Mice are extremely sensitive to cholesterol intake. LDLR are expressed at normal levels, but are sequestered at the hepatocyte surface. LDL internalization defect is caused by the inability of the LDLR to enter the endocytic cycle. {ECO:0000269 PubMed:15166224}.
Function: Adapter protein (clathrin-associated sorting protein (CLASP)) required for efficient endocytosis of the LDL receptor (LDLR) in polarized cells such as hepatocytes and lymphocytes, but not in non-polarized cells (fibroblasts). May be required for LDL binding and internalization but not for receptor clustering in coated pits. May facilitate the endocytocis of LDLR and LDLR-LDL complexes from coated pits by stabilizing the interaction between the receptor and the structural components of the pits. May also be involved in the internalization of other LDLR family members. Binds to phosphoinositides, which regulate clathrin bud assembly at the cell surface. {ECO:0000269 PubMed:12746448, ECO:0000269 PubMed:15166224}.
Similarity: Contains 1 PID domain. {ECO:0000255 PROSITE- ProRule:PRU00148}.
Subcellular Location: Cytoplasm {ECO:0000269 PubMed:15166224}.
Subunit: Interacts with LDLR. Binds to soluble clathrin trimers. Interacts with AP2B1; the interaction mediates the association with the AP-2 complex. Interacts with VLDLR. {ECO:0000269 PubMed:12746448}.
KEGG pathways: Endocytosis
Reactome pathways: Chylomicron-mediated lipid transport; LDL-mediated lipid transport
GO function: beta-amyloid binding (IPI); clathrin binding (ISS); phosphatidylinositol-4,5-bisphosphate binding (IEA); phosphotyrosine binding (ISS); receptor binding (ISA); signaling adaptor activity (IEA)
GO process: amyloid precursor protein metabolic process (IEA); cholesterol homeostasis (IMP); cholesterol metabolic process (IEA); positive regulation of receptor-mediated endocytosis (ISS); receptor internalization (IEA); receptor-mediated endocytosis of low-density lipoprotein particle involved in cholesterol transport (IEA); regulation of establishment of protein localization to plasma membrane (IEA); regulation of protein binding (IEA)
GO component: AP-1 adaptor complex (IEA); AP-2 adaptor complex (IEA); axon (IEA); basal plasma membrane (ISS); cytoplasm (IDA); cytoplasmic side of plasma membrane (IEA); cytosol (ISS); early endosome (IDA); neurofilament (IDA); recycling endosome (IEA)
Domains: PTB/PI domain; Pleckstrin homology-like domain